Automatic matches of the figure's words to Homo sapiens gene names (unchecked): TLR4, MYD88, IL1B, TNF

Caption: A schematic illustration showing anti-inflammatory responses in RAW 264.7 cells after treatment with AS-6. AS-6 inhibited inflammatory response in RAW 264.7 cells through suppression of TLR4, MyD-88, NF-κB, p-ERK1/2, p-JNK, p-p38, iNOS, COX-2, MMP-9, TNF-a, IL-1B, and IL-6.
Paper: 4-O-Carboxymethylascochlorin Inhibits Expression Levels of on Inflammation-Related Cytokines and Matrix Metalloproteinase-9 Through NF–κB/MAPK/TLR4 Signaling Pathway in LPS-Activated RAW264.7 Cells. Junyoung Park, et al. Front Pharmacol. 2019;10:304. PMC6445864, Figure 7
Pathway figure: Schematic illustration showing anti-inflammatory responses in RAW 264.7 cells after treatment with AS-6
